Regulon: CueR regulon
Species: Rhizobium leguminosarum bv. viciae 3841
Database: RegPrecise 3
Biological process: Copper resistance
Effector: Copper ion, (Cu+)
Regulator family: MerR
Regulator locus tag: pRL110009, pRL110330
Regulog: CueR - Rhizobiales
Regulator type: Transcription factor
Regulation mode: activator (repressor)
Size: 4 genes in 2 operons
Method: comparative genomics reconstruction; positions are relative to the first gene's start codon

Regulated operons:
Operon copA-cueR
  Site: ACCTTCCCATCATAGGAAGGA at -56 (score 5.5)
  copA (pRL110331): Copper-translocating P-type ATPase (EC 3.6.3.4)
  cueR (pRL110330): Copper-responsive transcriptional regulator, MerR family
Operon copA-cueR
  Site: ACCTTCCAGTCGCTGGAAGGT at -64 (score 5.7)
  copA (pRL110010): Copper-translocating P-type ATPase (EC 3.6.3.4)
  cueR (pRL110009): Copper-responsive transcriptional regulator, MerR family
